Participants:
- L-glutamine [L-glutamine zwitterion] (outside): CHEBI:58359; formula C5H10N2O3, charge 0; SMILES NC(=O)CC[C@H]([NH3+])C(=O)[O-]
- H(+) [hydron] (outside): CHEBI:15378; formula H, charge 1; SMILES [H+]
- L-glutamine [L-glutamine zwitterion] (inside): CHEBI:58359; formula C5H10N2O3, charge 0; SMILES NC(=O)CC[C@H]([NH3+])C(=O)[O-]
- H(+) [hydron] (inside): CHEBI:15378; formula H, charge 1; SMILES [H+]
Status: approved, transport across a membrane, chemically balanced.

Enzymes curated in Swiss-Prot (6 proteins, 1 organisms):
- Arabidopsis thaliana (Mouse-ear cress): AAP2, Amino acid permease 2 (Q38967; physiological direction left-to-right; experimental; PMID:7608199, PMID:8281191); AAP3, Amino acid permease 3 (Q39134; physiological direction left-to-right; experimental; PMID:7608199); AAP1, Amino acid permease 1 (Q42400; physiological direction left-to-right; experimental; PMID:7608199, PMID:8281191, PMID:8567681); AAP5, Amino acid permease 5 (Q8GUM3; physiological direction left-to-right; experimental; PMID:7608199); AAP4, Amino acid permease 4 (Q9FN04; physiological direction left-to-right; experimental; PMID:7608199); CAT6, Cationic amino acid transporter 6 (Q9LZ20; physiological direction left-to-right; curator inference; PMID:17052324)

Literature: PMID:8567681, PMID:9148914, PMID:12148530

These participants make up RHEA:87783: L-glutamine(out) + H(+)(out) = L-glutamine(in) + H(+)(in)
